# Smrt-Sin3A-Hdac7 complex

Organism: Mus musculus
Source: CORUM
Purification: anti tag coimmunoprecipitation
Reference: PMID 10640276

Subunits (3):
- Hdac7 (histone deacetylase 7): Histone deacetylase 7 
- Ncor2 (nuclear receptor co-repressor 2): Nuclear receptor corepressor 2
- Sin3a (SIN3 transcription regulator family member A): Paired amphipathic helix protein Sin3a

Functions: DNA topological change; negative regulation of transcription, DNA-templated; protein acetylation; protein deacetylation; DNA binding; chromosome organization; nucleus
